Pathway figure: CD200 Immune-Checkpoint Peptide Elicits an Anti-glioma Response Through the DAP10 Signaling Pathway
Paper: CD200 Immune-Checkpoint Peptide Elicits an Anti-glioma Response Through the DAP10 Signaling Pathway. Elisabet Ampudia-Mesias, et al. Neurotherapeutics. 2021 Jul;18(3):1980-1994. PMC8609078, F6
Possible Homo sapiens genes, matched automatically to the figure's text: CD200, JAK1, JAK2, GRB2
Possible Mus musculus genes, matched automatically to the figure's text: Cd200, Jak1, Jak2, ras, Grb2

Caption: Model of the CD200AR-L signaling pathway. CD200AR-L binds to the CD200AR complex activating the DAP10 pathway and associated signaling molecules (PLCy, PI3K, Grb3, Slp76, Vav1, Rac, Pak1, Mek, ERK, and C Jun) DAP12 pathway and associated signaling molecules (SKY, SLP76, SHC, GRB2, and Ras) and Jak1/2 molecules
